Organism: Bordetella petrii (strain ATCC BAA-461 / DSM 12804 / CCUG 43448 / CIP 107267 / Se-1111R)

Sub-pathway: precorrin-2 from uroporphyrinogen III
Step 1 of 1: Siroheme synthase, gene cysG (Bpet3643), UniProt A9HZV6, EC 2.1.1.107, 1.3.1.76, 4.99.1.4
  uroporphyrinogen III + 2 S-adenosyl-L-methionine = precorrin-2 + 2 S-adenosyl-L-homocysteine + H(+) [RHEA:32459]
  precorrin-2 + NAD(+) = sirohydrochlorin + NADH + 2 H(+) [RHEA:15613]
  siroheme + 2 H(+) = sirohydrochlorin + Fe(2+) [RHEA:24360]
  Function: Multifunctional enzyme that catalyzes the SAM-dependent methylations of uroporphyrinogen III at position C-2 and C-7 to form precorrin-2 via precorrin-1. Then it catalyzes the NAD-dependent ring dehydrogenation of precorrin-2 to yield sirohydrochlorin. Finally, it catalyzes the ferrochelation of sirohydrochlorin to yield siroheme.
  Evidence for the pathway: by sequence model

Sub-pathway: sirohydrochlorin from precorrin-2
Step 1 of 1: Siroheme synthase, gene cysG (Bpet3643), UniProt A9HZV6, EC 2.1.1.107, 1.3.1.76, 4.99.1.4
  uroporphyrinogen III + 2 S-adenosyl-L-methionine = precorrin-2 + 2 S-adenosyl-L-homocysteine + H(+) [RHEA:32459]
  precorrin-2 + NAD(+) = sirohydrochlorin + NADH + 2 H(+) [RHEA:15613]
  siroheme + 2 H(+) = sirohydrochlorin + Fe(2+) [RHEA:24360]
  Evidence for the pathway: by sequence model

Pathway: adenosylcobalamin biosynthesis (cofactor biosynthesis) in Bordetella petrii (strain ATCC BAA-461 / DSM 12804 / CCUG 43448 / CIP 107267 / Se-1111R).
